Organism: Homo sapiens
Category: Metabolite Pathway / Drug Action

Description:
Thonzylamine is an H1-antihistamine. H1-antihistamines interfere with the agonist action of histamine at the H1 receptor and are administered to attenuate inflammatory process in order to treat conditions such as allergic rhinitis, allergic conjunctivitis, and urticaria. H1-antihistamines act on H1 receptors in T-cells to inhibit the immune response, in blood vessels to constrict dilated blood vessels, and in smooth muscles of lungs and intestines to relax those muscles. Allergies causes blood vessel dilation which causes swelling (edema) and fluid leakage. Thonzylamine inhibits the H1 histamine receptor on blood vessel endothelial cells. This normally activates the Gq signalling cascade which activates phospholipase C which catalyzes the production of Inositol 1,4,5-trisphosphate (IP3) and Diacylglycerol (DAG). Because of the inhibition, IP3 doesn't activate the release of calcium from the sarcoplasmic reticulum, and DAG doesn't activate the release of calcium into the cytosol of the endothelial cell. This causes a low concentration of calcium in the cytosol, and it, therefore, cannot bind to calmodulin. Calcium bound calmodulin is required for the activation of the calmodulin-binding domain of nitric oxide synthase. The inhibition of nitric oxide synthesis prevents the activation of myosin light chain phosphatase. This causes an accumulation of myosin light chain-phosphate which causes the muscle to contract and the blood vessel to constrict, decreasing the swelling and fluid leakage from the blood vessels caused by allergens.

Proteins:
Protein kinase C alpha type (PRKCA, P17252); Histamine H1 receptor (HRH1, P35367); Nitric oxide synthase, endothelial (NOS3, P29474); Voltage-dependent P/Q-type calcium channel subunit alpha-1A (CACNA1A, O00555); Voltage-dependent L-type calcium channel subunit beta-1 (CACNB1, Q02641); Voltage-dependent calcium channel subunit alpha-2/delta-2 (CACNA2D2, Q9NY47); Inositol 1,4,5-trisphosphate receptor type 1 (ITPR1, Q14643); Myosin light chain 3 (MYL3, P08590); Calmodulin-1 (CALM1, P0DP23); Myosin light chain kinase, smooth muscle (MYLK, Q15746); Phospholipase; Calmodulin

Genes in the diagram:
GNAQ, PLCB1, PPP1CB

Compounds and other labels in the diagram:
Activation; Calcium; Citrulline; diacylglycerol; FAD; Flavin Mononucleotide; Histamine; Hydrogen Ion; Inhibition; Inositol 1,4,5-trisphosphate; L-Arginine; Magnesium; Manganese; NADP; NADPH; Nitric oxide; Oxygen; Phosphatidylinositol 4,5-bisphosphate; Protein; Tetrahydrobiopterin; Thonzylamine; Water

References:
PMID 22035879, PMID 7913608, PMID 2174351, PMID 11752352, PMID 2890562, PMID 6701456, PMID 6387510, PMID 4074605, PMID 6449094, PMID 29126136, PMID 6385987, PMID 7925473, PMID 12508121, PMID 3417683, PMID 3357795, PMID 2789520, PMID 11118617

Pathway: Thonzylamine H1-Antihistamine Blood Vessel Constriction Action Pathway (SMP0175026, PW176713)